Category: Schwannomatosis, Plexiform
Organism: Homo sapiens
Source: DisGeNet, disease

Members (5):
1. AXL, EED, NF1, SUZ12, WT1